# Phosphonoacetaldehyde hydrolase (gene PHNX, UniProt A6LFV1, HMDBP14040); also called Phosphonatase, Phosphonoacetaldehyde phosphonohydrolase

Organism: Parabacteroides distasonis ATCC 8503
EC: 3.11.1.1
Specific function: Involved in phosphonate degradation.
Domains: HAD_2 (PF13419)

## Pathways
Microbial metabolism in diverse environments (map01120); Phosphonate and phosphinate metabolism (map00440)

## Associated metabolites
phosphonoacetaldehyde

## Gene Ontology
Biological process: organic phosphonate catabolic process
Molecular function: magnesium ion binding; phosphonoacetaldehyde hydrolase activity

## References
PMID 17579514